Several signaling pathways work together in the  TGFB1-induced expression of CCN2/CTGF in primary human gingival  fibroblasts
Transforming Growth Factor-β1 (TGFβ1) Stimulates Connective  Tissue Growth Factor (CCN2/CTGF) Expression in Human Gingival Fibroblasts  through a RhoA-independent, Rac1/Cdc42-dependent Mechanism. Samuel A. Black, et al. J Biol Chem. 2008 Apr 18;283(16):10835-10847. PMC2435243, F9

Several signaling pathways work together in the TGFβ1-induced expression of CCN2/CTGF in primary human gingival fibroblasts. Cdc42, Rac1, and Ras are small GTPases involved in the TGFβ1-stimulated expression of CCN2/CTGF whose activity relies upon the availability of products of the cholesterol biosynthesis pathway. Proposed stimulation of protease secretion in response to stimulation with TGFβ1 may result in the activation of protease-activated receptors and ultimately lead to the activation of Ras to prolong CCN2/CTGF expression in these cells (hypothetical pathway indicated by broken arrows). TGFβ1 and LPA both stimulate CCN2/CTGF expression in gingival cells with TGFβ1 being the more potent inducer. Both TGFβ1 and LPA stimulate the activating phosphorylation of JNK1 and nuclear localization of phosphorylated Smad3. JNK1 does not, however, enhance Smad3 nuclear localization in gingival fibroblasts but is required for TGFβ1 stimulation of CCN2/CTGF expression (). LPA induces only a weak nuclear localization of Smad3. Data support that although LPA stimulates signaling pathways also stimulated by TGFβ1, LPA and TGFβ1 each uniquely stimulate a subset of complementary parallel signaling events that result in additive up-regulation of CCN2/CTGF levels in gingival fibroblasts.

Possible Homo sapiens genes, matched automatically to the figure's text: LPA, CDC42, RHO, C3, SMAD3
